Participants:
- (3R)-hydroxy-(7Z)-hexadecenoyl-CoA [(3R,7Z)-hydroxyhexadec-7-enoyl-CoA(4−)]: CHEBI:235453; formula C37H60N7O18P3S, charge -4; SMILES CCCCCCCC/C=C\CCC[C@@H](O)CC(=O)SCCNC(=O)CCNC(=O)[C@H](O)C(C)(C)COP(=O)([O-])OP(=O)([O-])OC[C@H]1O[C@@H](n2cnc3c(N)ncnc32)[C@H](O)[C@@H]1OP(=O)([O-])[O-]
- NAD(+) [NAD(1−)]: CHEBI:57540; formula C21H26N7O14P2, charge -1; SMILES NC(=O)c1ccc[n+]([C@@H]2O[C@H](COP(=O)([O-])OP(=O)([O-])OC[C@H]3O[C@@H](n4cnc5c(N)ncnc54)[C@H](O)[C@@H]3O)[C@@H](O)[C@H]2O)c1
- 3-oxo-(7Z-hexadecenoyl)-CoA [(7Z)-3-oxohexadecenoyl-CoA(4−)]: CHEBI:87719; formula C37H58N7O18P3S, charge -4; SMILES CCCCCCCC/C=C\CCCC(=O)CC(=O)SCCNC(=O)CCNC(=O)[C@H](O)C(C)(C)COP(=O)([O-])OP(=O)([O-])OC[C@H]1O[C@@H](n2cnc3c(N)ncnc32)[C@H](O)[C@@H]1OP(=O)([O-])[O-]
- NADH [NADH(2−)]: CHEBI:57945; formula C21H27N7O14P2, charge -2; SMILES NC(=O)C1=CN([C@@H]2O[C@H](COP(=O)([O-])OP(=O)([O-])OC[C@H]3O[C@@H](n4cnc5c(N)ncnc54)[C@H](O)[C@@H]3O)[C@@H](O)[C@H]2O)C=CC1
- H(+) [hydron]: CHEBI:15378; formula H, charge 1; SMILES [H+]
Reaction SMILES (left to right): CCCCCCCC/C=C\CCC[C@@H](O)CC(=O)SCCNC(=O)CCNC(=O)[C@H](O)C(C)(C)COP(=O)([O-])OP(=O)([O-])OC[C@H]1O[C@@H](N2C=NC3=C2N=CN=C3N)[C@H](O)[C@@H]1OP(=O)([O-])[O-].NC(=O)C1=CC=C[N+]([C@@H]2O[C@H](COP(=O)([O-])OP(=O)([O-])OC[C@H]3O[C@@H](N4C=NC5=C4N=CN=C5N)[C@H](O)[C@@H]3O)[C@@H](O)[C@H]2O)=C1>>CCCCCCCC/C=C\CCCC(=O)CC(=O)SCCNC(=O)CCNC(=O)[C@H](O)C(C)(C)COP(=O)([O-])OP(=O)([O-])OC[C@H]1O[C@@H](N2C=NC3=C2N=CN=C3N)[C@H](O)[C@@H]1OP(=O)([O-])[O-].NC(=O)C1=CN([C@@H]2O[C@H](COP(=O)([O-])OP(=O)([O-])OC[C@H]3O[C@@H](N4C=NC5=C4N=CN=C5N)[C@H](O)[C@@H]3O)[C@@H](O)[C@H]2O)C=CC1.[H+]
Status: preliminary, chemically balanced.

Enzymes curated in Swiss-Prot (3 proteins, 3 organisms):
- Homo sapiens (Human): HSD17B4, Peroxisomal multifunctional enzyme type 2 (P51659; physiological direction left-to-right; curator inference; PMID:11734571, PMID:15060085)
- Mus musculus (Mouse): Hsd17b4, Peroxisomal multifunctional enzyme type 2 (P51660; physiological direction left-to-right; by similarity)
- Rattus norvegicus (Rat): Hsd17b4, Peroxisomal multifunctional enzyme type 2 (P97852; physiological direction left-to-right; by similarity)

Literature: PMID:35951481

These participants make up RHEA:86187: (3R)-hydroxy-(7Z)-hexadecenoyl-CoA + NAD(+) = 3-oxo-(7Z-hexadecenoyl)-CoA + NADH + H(+)
Comment: Inferred from experimental evidence in parent RHEA:78935.
Specific form of: a long-chain (3R)-hydroxyacyl-CoA + NAD(+) = a long-chain 3-oxo-fatty acyl-CoA + NADH + H(+) (RHEA:78935)
